Pathway figure: Autoregulation of nodulation (AON)
Paper: The impact of the rhizobia–legume symbiosis on host root system architecture. Cristobal Concha, et al. J Exp Bot. 2020 Jun 26;71(13):3902-3921. PMC7316968, Fig. 2
Candidate Homo sapiens genes, from OCR of the figure and alias matching: LSS, YBX1, NINJ1, CDC42EP1

Caption: Autoregulation of nodulation (AON). Low N levels induce roots to produce flavonoids which stimulate rhizosphere-associated rhizobia to produce LCO. In L. japonicus, these regulate the major transcription factor NIN which activates both NF subunits YA1/YB1 as well as ASL18/LBD16, whose interaction initiates nodulation and nodule development. NIN also induces the expression of genes coding for nodulation-suppressing CLE peptides [mainly CLE ROOT SIGNAL 1 and 2 (CLE-RS1/2)], which are transported to the shoot and perceived by their receptor HAR1. This results in decreased accumulation and shoot–root mobilization of miR2111, which negatively regulates the nodulation suppressor TML. CLE–HAR1 interaction also leads to higher CK synthesis and signalling due to increased expression of IPTG3 and CK translocation to the roots to suppress further nodulation events through their receptor LHK1. This receptor also induces the expression of CLE-RS3, inducing a positive feedback loop on its own regulation, and is required for TML effect in the root cortex. In M. truncatula, low N conditions also stimulate roots to synthetize CEP1, which is mobilized to the shoot where its candidate receptor CRA2 positively regulates nodulation. RDN1 arabinosylates rhizobia-induced CLE12, similar to how CLE-RS2 is arabinosylated in L. japonicus to interact with HAR1, while LSS (LIKE SUNN SUPERNODULATOR) also further regulates the expression of the HAR1 orthologue SUNN. Mutations in these genes affect LR development since they also participate in the plant response to external N. Finally, NF-YA1/YB1 and ASL18/LBD16 have positive roles in LR development. Together, these genetic interactions show how several of the genes implicated in nodule development and the AON pathway overlap with those that regulate LR development. Black lines with arrowheads signify a positive effect while blunt-ended magenta lines indicate a negative effect. Solid lines indicate regulation while dashed lines signal mobilization to a different plant organ. Nodule and LR development are highlighted and in bold. Light brown indicates below-ground.
